lead nitrate
Thalassoma pavo, Comparative Toxicogenomics Database, MeSH C017461

Lead nitrate affects the activity of protein modified form:
- HCRT (PMID 23246865)

Lead nitrate affects the expression of mRNA:
- HCRTR1 (PMID 23246865)

Interactions in context:
- HCRT protein modified form affects the reaction [lead nitrate affects the expression of HCRTR1 mRNA] (PMID 23246865)
- HCRT protein modified form affects the susceptibility to lead nitrate (PMID 23246865)
- [HCRT protein modified form co-treated with Bicuculline] affects the reaction [lead nitrate affects the expression of HCRTR1 mRNA] (PMID 23246865)
- [HCRT protein modified form co-treated with Bicuculline] affects the susceptibility to lead nitrate (PMID 23246865)
- [HCRT protein modified form co-treated with lead nitrate co-treated with Bicuculline] results in increased expression of HCRTR1 mRNA (PMID 23246865)
- [HCRT protein modified form co-treated with lead nitrate co-treated with Muscimol] results in increased expression of HCRTR1 mRNA (PMID 23246865)
- [HCRT protein modified form co-treated with lead nitrate] results in increased expression of HCRTR1 mRNA (PMID 23246865)
- [HCRT protein modified form co-treated with Muscimol] affects the reaction [lead nitrate affects the expression of HCRTR1 mRNA] (PMID 23246865)
- [HCRT protein modified form co-treated with Muscimol] affects the susceptibility to lead nitrate (PMID 23246865)
- lead nitrate affects the susceptibility to [Bicuculline co-treated with HCRT protein modified form] (PMID 23246865)
- lead nitrate affects the susceptibility to [Muscimol co-treated with HCRT protein modified form] (PMID 23246865)
- Bicuculline affects the reaction [lead nitrate affects the expression of HCRTR1 mRNA] (PMID 23246865)
- [Bicuculline co-treated with lead nitrate] affects the expression of HCRTR1 mRNA (PMID 23246865)
- Muscimol affects the reaction [lead nitrate affects the expression of HCRTR1 mRNA] (PMID 23246865)
- [Muscimol co-treated with lead nitrate] affects the expression of HCRTR1 mRNA (PMID 23246865)

Effects on cell and tissue processes:
- Bicuculline affects the reaction [lead nitrate results in decreased positive regulation of feeding behavior] (PMID 23246865)
- [Bicuculline co-treated with lead nitrate] results in decreased positive regulation of feeding behavior (PMID 23246865)
- HCRT protein modified form affects the reaction [lead nitrate results in decreased positive regulation of feeding behavior] (PMID 23246865)
- [HCRT protein modified form co-treated with Bicuculline] affects the reaction [lead nitrate results in decreased positive regulation of feeding behavior] (PMID 23246865)
- [HCRT protein modified form co-treated with lead nitrate co-treated with Muscimol] results in increased positive regulation of feeding behavior (PMID 23246865)
- [HCRT protein modified form co-treated with lead nitrate] results in increased positive regulation of feeding behavior (PMID 23246865)
- [HCRT protein modified form co-treated with Muscimol] affects the reaction [lead nitrate results in decreased positive regulation of feeding behavior] (PMID 23246865)
- lead nitrate results in decreased positive regulation of feeding behavior (PMID 23246865)
- Muscimol affects the reaction [lead nitrate results in decreased positive regulation of feeding behavior] (PMID 23246865)
- [Muscimol co-treated with lead nitrate] results in decreased positive regulation of feeding behavior (PMID 23246865)
- Bicuculline affects the reaction [lead nitrate results in increased swimming behavior] (PMID 23246865)
- [Bicuculline co-treated with lead nitrate] results in increased swimming behavior (PMID 23246865)
- HCRT protein modified form affects the reaction [lead nitrate results in increased swimming behavior] (PMID 23246865)
- [HCRT protein modified form co-treated with Bicuculline] affects the reaction [lead nitrate results in increased swimming behavior] (PMID 23246865)
- [HCRT protein modified form co-treated with lead nitrate co-treated with Bicuculline] results in increased swimming behavior (PMID 23246865)
- [HCRT protein modified form co-treated with lead nitrate co-treated with Muscimol] results in decreased swimming behavior (PMID 23246865)
- [HCRT protein modified form co-treated with lead nitrate] results in increased swimming behavior (PMID 23246865)
- [HCRT protein modified form co-treated with Muscimol] affects the reaction [lead nitrate results in increased swimming behavior] (PMID 23246865)
- lead nitrate results in increased swimming behavior (PMID 23246865)
- Muscimol affects the reaction [lead nitrate results in increased swimming behavior] (PMID 23246865)
- [Muscimol co-treated with lead nitrate] results in decreased swimming behavior (PMID 23246865)
